Pathway: agmatine biosynthesis
Organism: Saccharolobus solfataricus (strain ATCC 35092 / DSM 1617 / JCM 11322 / P2) (Sulfolobus solfataricus)

Class: Amine and polyamine biosynthesis

Sub-pathway: agmatine from L-arginine
Step 1 of 1: Arginine decarboxylase proenzyme, gene SSO0536, UniProt Q9UWU1, EC 4.1.1.19
  L-arginine + H(+) = agmatine + CO2 [RHEA:17641] PMID:18650422
  Cofactors: pyruvate
  Regulation: Highly competitively inhibited by L-argininamide and L-arginine methyl ester. Also inhibited by alpha-difluoromethylarginine. Is not stimulated by potassium chloride as observed for other decarboxylases.
